Causal activity model. Organism: Mus musculus.

1. activity of Lamp3 [PMID 29056532]
   is causally upstream of or within step 2 (lipid metabolic process) [PMID 29056532]

2. lipid metabolic process
   happens during: response to fatty acid [PMID 29056532]
   occurs in: liver [PMID 29056532]

3. activity of Lamp3 [PMID 29056532]
   is causally upstream of or within phosphatidylinositol 3-kinase/protein kinase B signal transduction [PMID 29056532]

Gene products: Lamp3

Model: Lamp3 mouse PMID:29056532